Unc45a (MGI:MGI:2142246)
GO-CAM causal activity model. Organism: Mus musculus.

Annotated activities:
- Unc45a has Hsp90 protein binding [direct assay: PMID 18326487]
- Unc45a acts causally upstream of or within protein folding [direct assay: PMID 18326487]
- Unc45a has protein binding; input Eef1a1 [physical interaction: PMID 21689717]